Pathway: glycerophospholipid metabolism
Organism: Agrobacterium fabrum (strain C58 / ATCC 33970) (Agrobacterium tumefaciens (strain C58))

Class: Membrane lipid metabolism

Member: Glycerol-3-phosphate dehydrogenase [NAD(P)+], gene gpsA (Atu2650), UniProt Q8UC48, EC 1.1.1.94
  dihydroxyacetone phosphate + NADH + H(+) => sn-glycerol 3-phosphate + NAD(+) [RHEA:11092]
  dihydroxyacetone phosphate + NADPH + H(+) => sn-glycerol 3-phosphate + NADP(+) [RHEA:11096]
  Location: Cytoplasm
  Evidence for the pathway: by sequence model
